Reaction: H(+) (MNXM1) [side 1] + ADP (MNXM40333) [side 1] + alanine (MNXM733981) [side 2] + phosphate (MNXM9) [side 1] = ATP (MNXM3) [side 1] + alanine (MNXM733981) [side 1] + H2O (WATER) [side 1]
Mass and charge balanced. Transport between compartments.
Compounds:
- H(+) (MNXM1; mnx:PROTON), H, charge 1, SMILES [H+]
- ADP (MNXM40333; chebi:456216), C10H12N5O10P2, charge -3, SMILES NC1=NC=NC2=C1N=CN2[C@@H]1O[C@H](COP(=O)([O-])OP(=O)([O-])[O-])[C@@H](O)[C@H]1O
- alanine (MNXM733981; chebi:16449), C3H7NO2, charge 0, SMILES CC(N)C(=O)O
- phosphate (MNXM9; chebi:43474), HO4P, charge -2, SMILES [H]OP(=O)([O-])[O-]
- ATP (MNXM3; chebi:30616), C10H12N5O13P3, charge -4, SMILES NC1=NC=NC2=C1N=CN2[C@@H]1O[C@H](COP(=O)([O-])OP(=O)([O-])OP(=O)([O-])[O-])[C@@H](O)[C@H]1O
- H2O (WATER; mnx:WATER), H2O, charge 0, SMILES [H]O[H]

The same reaction in each source database:
- ModelSEED: H2O [inside] + ATP [inside] + Alanine [inside] = ADP [inside] + Phosphate [inside] + H+ [outside] + Alanine [outside]

Names: JM_Cre_625

Source identifiers: ModelSEED rxn34106
MetaNetX MNXR180558
